Fe-Mo cofactor biosynthesis in Methanocaldococcus infernus (strain DSM 11812 / JCM 15783 / ME)

Class: Cofactor biosynthesis

Member: FeMo cofactor biosynthesis protein NifB, gene nifB (Metin_0554), UniProt D5VRM1, EC 4.-.-.-
  Cofactors: [4Fe-4S] cluster
  Function: Involved in the biosynthesis of the iron-molybdenum cofactor (FeMo-co or M-cluster) found in the dinitrogenase enzyme of the nitrogenase complex in nitrogen-fixing microorganisms (PubMed:27268267). NifB catalyzes the crucial step of radical SAM-dependent carbide insertion that occurs concomitant with the insertion of a 9th sulfur and the rearrangement/coupling of two [4Fe-4S] clusters into a [8Fe-9S-C] cluster, the precursor to the M-cluster (PubMed:26969410, PubMed:27268267).
  Evidence for the pathway: experimental (PMID:27268267)
